Probable Xaa-Pro aminopeptidase P (gene AMPP, UniProt C0SCV1, HMDBP14105); also called AMPP, Aminopeptidase P, Aminoacylproline aminopeptidase, Prolidase

Organism: Paracoccidioides brasiliensis
EC: 3.4.11.9
Specific function: Catalyzes the removal of a penultimate prolyl residue from the N-termini of peptides.
Domains: Peptidase_M24 (PF00557), Creatinase_N (PF01321), Peptidase_M24_C (PF16188)

Associated metabolites
Prolyl; Tripeptide

Gene Ontology
Molecular function: metal ion binding; metalloaminopeptidase activity

References
PMID 22046142